TRIP10: pathway-derived functional interactions
Reactome functional interaction network. Organism: Homo sapiens.

TRIP10 acts on [activation] F2RL2, LNPEP, PARD6A, PRKCI, PRKCZ, SLC2A4.
TRIP10 is functionally linked, without direction, to [same complex, same reaction, shared input] VAMP2.
TRIP10 is functionally linked, without direction, to [same complex, shared input] AAK1, ACTR2, ACTR3, ADRB2, AGFG1, AMPH, AP2A1, AP2A2, AP2B1, AP2M1, AP2S1, APOB, AREG, ARPC1A, ARPC2, ARPC3, ARPC4, ARPC5, ARRB1, ARRB2, AVP, AVPR2, BIN1, BTC, CBL, CD3D, CD3G, CD4, CFTR, CHRM2, CLTA, CLTB, CLTC, CLTCL1, CTTN, DAB2, DNAJC6, DNM2, DVL2, EGF, EGFR, EPGN, EPN1, EPN2, EPS15, EPS15L1, EREG, FNBP1, FNBP1L, FZD4, GAK, GAPVD1, GRB2, HBEGF, HGS, HIP1, HIP1R, HSPA8, IGF2R, IL7R, ITSN1, KIAA0319, LDLR, LDLRAP1, LRP2, M6PR, NECAP1, OCRL, PACSIN2, PICALM, RAB5A, REPS1, REPS2, RHOQ, RPS27A, SCARB2, SGIP1, SH3GL2, SH3KBP1, SLC18A3, SLC2A8, SNX9, STAM, STAM2, STON2, SYNJ1, SYNJ2, SYT1, SYT2, SYT9, TF, TFRC, TGFA, TGOLN2, UBA52, UBB, UBC, VAMP3, VAMP4, VAMP7, VAMP8, WASL, WNT5A.
TRIP10 is functionally linked, without direction, to [same reaction] CALM3, STX4, STXBP4.
TRIP10 is functionally linked, without direction, to [shared input] EXOC1, EXOC2, EXOC3, EXOC4, EXOC5, EXOC6, EXOC7, FCHO1, FCHO2, PIK3C2A.